Cd4: innate immunity interactions
Curated in InnateDB. Organism: Mus musculus.

- Cd4 interacts with Chd4 (physical association; Cd4 dna). chromatin immunoprecipitation assays, thymocyte, PMID 17980631
- Cd4 interacts with Il16 (physical association). pull down, PMID 10438516
- Hdac2 interacts with Cd4 (physical association; Cd4 dna). chromatin immunoprecipitation assays, thymocyte, PMID 17980631
- Ikzf1 interacts with Cd4 (physical association; Cd4 dna). chromatin immunoprecipitation assays, thymocyte, PMID 17980631
- Myst3 interacts with Cd4 (physical association; Cd4 dna). chromatin immunoprecipitation assays, thymocyte, PMID 17980631
- Runx1 interacts with Cd4 (physical association; Cd4 dna). unspecified method, PMID 14500656; chromatin immunoprecipitation assays, thymocyte, PMID 17980631
- Sin3a interacts with Cd4 (physical association; Cd4 dna). chromatin immunoprecipitation assays, thymocyte, PMID 17980631
- Taf1 interacts with Cd4 (physical association; Cd4 dna). chromatin immunoprecipitation assays, thymocyte, PMID 17980631